MNXR195093: dihydropyrimidinase

Reaction: Enzyme-inhibitor complex (MNXM1099741) = Dihydropyrimidinase (MNXM1137408) + (2R,3R)-dihydromyricetin (MNXM733711)
Not balanced or not checked.
Compounds:
- Enzyme-inhibitor complex (MNXM1099741; sabiorkM:30233)
- Dihydropyrimidinase (MNXM1137408; sabiorkM:31998)
- (2R,3R)-dihydromyricetin (MNXM733711; chebi:28429), C15H12O8, charge 0, SMILES O=C1C2=C(O)C=C(O)C=C2O[C@H](C2=CC(O)=C(O)C(O)=C2)[C@H]1O
EC numbers: 3.5.2.2 (dihydropyrimidinase)

The same reaction in each source database:
- SABIO-RK 15699: (+)-Dihydromyricetin + Dihydropyrimidinase = Enzyme-inhibitor complex
